ITGAV
Organism: Homo sapiens
Protein name: Integrin alpha-V

Receptors in cell-cell communication lists:
1. ADAM9 (Disintegrin and metalloproteinase domain-containing protein 9): listed by Cellinker (via LIANA), HPMR (via LIANA); most lists have ligand and receptor the other way round
2. THY1 (Thy-1 membrane glycoprotein): listed by LIANA consensus, connectomeDB2020; plasma membrane ligand; PMID 18346467